MAML1: pathway-derived functional interactions
Reactome functional interaction network. Organism: Homo sapiens.

MAML1 acts on [catalysis] HES4, HES5, HEYL.
MAML1 acts on and is inhibited (-) by [activation, inhibition, shared input] HDAC1, NCOR1, NCOR2, SPEN.
MAML1 acts on and is inhibited (-) by [activation, inhibition] HES1, IKZF1, TWIST1.
MAML1 is acted on by [expression control] PBX3.
MAML1 is functionally linked, without direction, to [same complex, same reaction, shared input] CREBBP, EP300, KAT2B, NOTCH1, NOTCH3, SNW1, STAT1.
MAML1 is functionally linked, without direction, to [same complex, shared input] CCNC, CDK8, CREB1, NOTCH2, NOTCH4, RUNX3.
MAML1 is functionally linked, without direction, to [same reaction] CCND1, E2F1, E2F3, ELF3, FGFR1, MAML2, MAML3, MSGN1, TBXT, TFDP1, TFDP2, WNT3A.
MAML1 is inhibited by (-) [inhibition, same complex, same reaction, shared input] RBPJ.
MAML1 is inhibited by (-) [inhibition] CIR1.